Candidate Homo sapiens genes, from OCR of the figure and alias matching: TAB2, TAB3, TAB1, TRADD, FGFR1

Caption: The FGFR1 pathway promotes NF-κB signaling. (A) Structural domains and tyrosine phosphorylation sites of TAK1. (B) FGFR1 phosphorylates TAK1 and augments the NF-κB pathways. 124, 125, 143, and 206, four tyrosine phosphorylation sites; BD, binding domain; CD, C-terminal binding domain; KD, kinase domain; and P, phosphorylation. This figure was originally published in .
Paper: Intrinsic FGFR2 and Ectopic FGFR1 Signaling in the Prostate and Prostate Cancer. Cong Wang, et al. Front Genet. 2019;10:12. PMC6363687, F4
Pathway figure: FGFR1 pathway promotes NFKB signaling
